Lipoic acid metabolism in Cereibacter sphaeroides
Subsystem of Imam2013 - Metabolic network in Rhodobacter sphaeroides (iRsp1140) (BioModels MODEL1304240000), a genome-scale metabolic model of Cereibacter sphaeroides. It holds 4 reactions and 2 genes.

1. lipoyl synthase (RXN0449)
   Octanoyl-[acp] + 2 Sulfur + 2 S-Adenosyl-L-methionine + 2 H <-> Lipoyl-[acp] + 2 L-Methionine + 2 5'-Deoxyadenosine  (cytosol)
   Genes: RSP_2783

2. lipoate-protein ligase B (RXN0451)
   Lipoyl-[acp] + Apoprotein <-> ProteinN6-(lipoyl)lysine + Acyl-carrierprotein + H  (cytosol)
   Genes: RSP_1878

3. lipoate-protein ligase B (RXN0450)
   Octanoyl-[acp] + Apoprotein <-> ProteinN6-(octanoyl)lysine + Acyl-carrierprotein + H  (cytosol)
   Genes: RSP_1878

4. lipoyl synthase (RXN0448)
   ProteinN6-(octanoyl)lysine + 2 Sulfur + 2 S-Adenosyl-L-methionine + 2 H -> ProteinN6-(lipoyl)lysine + 2 L-Methionine + 2 5'-Deoxyadenosine  (cytosol)
   Genes: RSP_2783

Genes: RSP_2783, RSP_1878